A biosynthetic gene cluster
Organism: Aspergillus japonicus (NCBI taxon 34381)
Biosynthetic class: NRPS, Type I; PKS
Locus: LC331673.1, positions 1-14029
Annotation: completeness unknown, quality questionable.

Genes, in cluster order
himH (BBA91552.1; 342 aa, + strand): dehydrogenase. predicted role: biosynthetic, additional; domain order PKS_ER
himG (BBA91553.1; 322 aa, - strand): dioxygenase. predicted role: biosynthetic, additional; domains PhyH
himF (BBA91554.1; 331 aa, + strand): Nmr-like protein. predicted role: other

References: PMID 29314577

This cluster makes himeic acid A (MIBiG BGC0001616).

Compounds
himeic acid A: C22H29NO8, 435.1893 Da; SMILES C[C@@H](CC(=O)NC(=O)C1=COC(\C=C\CCCCCCCCC(O)=O)=CC1=O)C(O)=O; database ids npatlas:NPA010543